Organisms with evidence: Nicotiana tabacum, Solanum tuberosum, Arabidopsis thaliana, Solanum lycopersicum, Arabidopsis lyrata
Source: MetaCyc
The source copy stores no step order; order and directions below are inferred from shared metabolites.

Steps:
1. methylsalicylate + H2O => H+ + salicylate + methanol (EC 3.1.1.1)
   enzyme: methylsalicylate esterase [Nicotiana tabacum], encoded by SABP2 (LOC107791137); inhibited by acibenzolar-S-methyl (competitive), salicylate (competitive)
   enzyme: methylsalicylate esterase, gene not recorded; inhibited by salicylate (competitive), 2,2,2,2'-tetra-fluoroacetophenone (competitive)
   enzyme: methylsalicylate esterase [Solanum tuberosum], encoded by MES1
   follows step 2
2. S-adenosyl-L-methionine + salicylate => methylsalicylate + S-adenosyl-L-homocysteine (EC 2.1.1.274)
   enzyme: S-adenosyl-L-methionine:salicylic acid carboxymethyltransferase [Arabidopsis thaliana], encoded by BSMT1 (At3g11480); activated by alamethicin, (-)-methyl jasmonate
   enzyme: S-adenosyl-L-methionine:salicylic acid carboxymethyltransferase, gene not recorded (protein AlBSMT1 subunit)
   enzyme: salicylate 1-O-methyltransferase [Solanum lycopersicum], encoded by SAMT1 (B5TVE1)
   enzyme: salicylate 1-O-methyltransferase [Arabidopsis lyrata], encoded by BSMT1
3. UDP-α-D-glucose + methylsalicylate => methylsalicylate-2-O-β-D-glucoside + UDP + H+ (EC 2.4.1.-)
   no enzyme is linked to this step in the database
4. UDP-α-D-xylose + methylsalicylate-2-O-β-D-glucoside => methylsalicylate O-β-D-xylopyranosyl-(1->6)-O-β-D-glucopyranoside + UDP + H+ (EC 2.4.1.-)
   no enzyme is linked to this step in the database
5. UDP-α-D-glucose + methylsalicylate O-β-D-xylopyranosyl-(1->6)-O-β-D-glucopyranoside => methylsalicylate 2-O-β-D-glucopyranosyl-(1 -> 2)-[O-β-D-xylopyranosyl-(1 -> 6)]-O-β-D-glucopyranoside + UDP + H+ (EC 2.4.1.-)
   enzyme: methylsalicylate β-primeveroside 2-O-glucosyltransferase [Solanum lycopersicum], encoded by NSGT1 (R9WWA4)

Genes (5): SABP2, MES1, BSMT1, SAMT1, NSGT1

The pathway described above is: superpathway of methylsalicylate metabolism

Identifier: PWY18C3-25
Pathway class: Phenylpropanoid Derivative Biosynthesis
Sub-pathways: methylsalicylate biosynthesis
Linked pathways: salicylate -> salicylate biosynthesis III
Expected taxonomic range: Magnoliopsida
Expected taxonomic range: Magnoliopsida
